A biochemical reaction

## Equation
L-Glutamate + FMN + Oxygen + H2O + 3 Acceptor <=> 2-Oxoglutarate + 8-Amino-8-demethylriboflavin 5'-phosphate + CO2 + 3 Reduced acceptor

## Compounds
  H2O (C00001, H2O)
  Oxygen (C00007, O2)
  CO2 (C00011, CO2)
  L-Glutamate (C00025, C5H9NO4)
  2-Oxoglutarate (C00026, C5H6O5)
  Acceptor (C00028)
  Reduced acceptor (C00030)
  FMN (C00061, C17H21N4O9P)
  8-Amino-8-demethylriboflavin 5'-phosphate (C21805, C16H20N5O9P)

## Substrate-product pairs
  L-Glutamate / 2-Oxoglutarate (RC00006)
  FMN / 8-Amino-8-demethylriboflavin 5'-phosphate (RC03519)

This reaction is L-glutamate:FMN aminotransferase (oxidizing, decarboxylating).
KEGG reaction R11960

## Enzymes
  8-demethyl-8-aminoriboflavin-5'-phosphate synthase (EC 2.6.1.114)

## Orthologs
  8-demethyl-8-aminoriboflavin-5'-phosphate synthase (rosB, K22598)

## Comment
  three-step reaction (see R11961+R11962+R11963)

## Cross-references
  RHEA: 54995
